Coenzyme A biosynthesis in Staphylococcus aureus (strain Mu50 / ATCC 700699)

Class: Cofactor biosynthesis

Sub-pathway: CoA from (R)-pantothenate
Step 1 of 5: Type II pantothenate kinase, gene coaW (SAV2130), UniProt Q99SC8, EC 2.7.1.33
  (R)-pantothenate + ATP = (R)-4'-phosphopantothenate + ADP + H(+) [RHEA:16373]
  Location: Cytoplasm
  Evidence for the pathway: by sequence model
Step 4 of 5: Phosphopantetheine adenylyltransferase, gene coaD (SAV1125), UniProt P63818, EC 2.7.7.3
  (R)-4'-phosphopantetheine + ATP + H(+) = 3'-dephospho-CoA + diphosphate [RHEA:19801]
  Cofactors: Mg(2+)
  Location: Cytoplasm
  Function: Reversibly transfers an adenylyl group from ATP to 4'-phosphopantetheine, yielding dephospho-CoA (dPCoA) and pyrophosphate.
  Evidence for the pathway: by sequence model
Step 5 of 5: Dephospho-CoA kinase, gene coaE (SAV1688), UniProt P63830, EC 2.7.1.24
  3'-dephospho-CoA + ATP = ADP + CoA + H(+) [RHEA:18245]
  Location: Cytoplasm
  Function: Catalyzes the phosphorylation of the 3'-hydroxyl group of dephosphocoenzyme A to form coenzyme A.
  Evidence for the pathway: by sequence model
